# EPAS1 (endothelial PAS domain protein 1)

Organism: Homo sapiens
Source: PhosphoSitePlus regulatory sites

Modified sites with a known effect (13):
- T324 phosphorylation: VWLETQGtVIYNPRN | domain PAS_3 | function: molecular association, regulation | process: apoptosis, induced; transcription, altered | protein binding: SP1 (disrupted) | PMID 17024177
- S383 phosphorylation: SSGKGAVsEKSNFLF | function: intracellular localization | process: transcription, induced | note: EPO secretion, inhibits CRM1-dependent nuclear export of HIF2A | PMID 27686097
- K385 acetylation: GKGAVSEkSNFLFTK | function: molecular association, regulation | process: carcinogenesis, induced; cell motility, induced; cell growth, induced; transcription, induced; transcription, inhibited | protein binding: CBP (induced) | other binding: DNA (induced) | PMID 19498162; 29281714
- K394 sumoylation: NFLFTKLkEEPEELA | process: transcription, inhibited | PMID 20026589
- T406 phosphorylation: ELAQLAPtPGDAIIS | function: protein stabilization | PMID 34285132
- S435 phosphorylation: GKAILPPsQPWATEL | function: protein stabilization; molecular association, regulation; ubiquitination | process: carcinogenesis, induced; cell growth, induced; transcription, induced | protein binding: EGLN1 (disrupted) | note: inhibits ubiquitination | PMID 34211090
- S484 phosphorylation: SSCSTPNsPEDYYTS | function: protein stabilization; molecular association, regulation; ubiquitination | process: carcinogenesis, induced; cell growth, induced; apoptosis, inhibited; transcription, induced | protein binding: USP33 (induced) | note: induces deubiquitination | PMID 35191554
- T528 phosphorylation: FNELDLEtLAPYIPM | domain HIF-1 | function: intracellular localization | process: transcription, induced | note: EPO secretion, inhibits CRM1-dependent nuclear export of HIF2A | PMID 27686097
- S581 phosphorylation: LAPVAPHsPFLLDKF | process: transcription, altered | PMID 34285132
- S672 phosphorylation: APLGPPVsPPHVSTF | function: molecular association, regulation; intracellular localization | process: transcription, induced | protein binding: Exportin-1 (disrupted) | note: inhibition of CRM1-dependent nuclear export | PMID 30962349
- K685 acetylation: TFKTRSAkGFGARGP | function: molecular association, regulation | process: carcinogenesis, induced; cell motility, induced; cell growth, induced; transcription, induced; transcription, inhibited | protein binding: CBP (induced) | other binding: DNA (induced) | PMID 19498162; 29281714
- K741 acetylation: HLMWKRMkNLRGGSC | function: molecular association, regulation | process: carcinogenesis, induced; cell motility, induced; cell growth, induced; transcription, induced; transcription, inhibited | protein binding: CBP (induced) | other binding: DNA (induced) | PMID 19498162; 29281714
- S790 phosphorylation: PQPPSAIsPGENSKS | function: protein stabilization; molecular association, regulation | process: carcinogenesis, induced; cell motility, induced | protein binding: PIN1 (induced) | PMID 37473874

Protein type: DNA-binding; Transcription factor
UniProt: Q99814
